Receptor: PK2-R1
Organism: Drosophila melanogaster

Ligands in cell-cell communication lists:
- Hug (Protein hugin): listed by FlyPhoneDB, FlyPhoneDB2; other; high rank; annotation